Rosmarinic Acid
Mus musculus, Comparative Toxicogenomics Database, MeSH D000097123

Rosmarinic Acid results in decreased expression of mRNA:
- Cxcl1, Fn1, Il6, Serpine1 (PMID 26804033)

Rosmarinic Acid affects the expression of protein:
- Hif1a, Nos2, Rack1 (PMID 38103880)

Rosmarinic Acid results in increased expression of mRNA:
- Il6 (PMID 26804033)

Rosmarinic Acid affects the localization of protein:
- Procr (PMID 23774263)

Interactions in context:
- Rosmarinic Acid inhibits the reaction [Cadmium affects the localization of AIFM1 protein] (PMID 23548128)
- Rosmarinic Acid inhibits the reaction [Cisplatin affects the localization of AIFM1 protein] (PMID 21526214)
- Rosmarinic Acid inhibits the reaction [Cisplatin results in increased expression of BAX protein] (PMID 21526214)
- Rosmarinic Acid inhibits the reaction [Cisplatin results in decreased expression of BCL2 protein] (PMID 21526214)
- Rosmarinic Acid inhibits the reaction [Cisplatin results in increased activity of CASP1 protein] (PMID 21526214)
- Rosmarinic Acid inhibits the reaction [1-Methyl-4-phenylpyridinium results in increased activity of CASP3 protein] (PMID 20966113)
- Rosmarinic Acid inhibits the reaction [Cadmium results in increased activity of CASP3 protein] (PMID 23548128)
- Rosmarinic Acid inhibits the reaction [Cisplatin results in increased activity of CASP3 protein] (PMID 21526214)
- Rosmarinic Acid inhibits the reaction [Cisplatin results in increased activity of CASP9 protein] (PMID 21526214)
- Rosmarinic Acid inhibits the reaction [Particulate Matter results in increased expression of CXCL1 protein] (PMID 12684091)
- Rosmarinic Acid inhibits the reaction [Vehicle Emissions results in increased expression of CXCL1 protein] (PMID 12684091)
- Rosmarinic Acid promotes the reaction [Lipopolysaccharides results in decreased expression of HIF1A protein] (PMID 38103880)
- Rosmarinic Acid inhibits the reaction [Cadmium results in increased expression of IL1B protein] (PMID 23548128)
- Rosmarinic Acid inhibits the reaction [Particulate Matter results in increased expression of IL1B protein] (PMID 12684091)
- Rosmarinic Acid inhibits the reaction [Vehicle Emissions results in increased expression of IL1B protein] (PMID 12684091)
- Rosmarinic Acid inhibits the reaction [Cadmium results in increased expression of IL6 protein] (PMID 23548128)
- Rosmarinic Acid inhibits the reaction [Cisplatin results in increased degradation of NFKBIA protein] (PMID 21526214)
- Rosmarinic Acid inhibits the reaction [Lipopolysaccharides results in increased expression of NOS2 mRNA] (PMID 38103880)
- Rosmarinic Acid inhibits the reaction [Lipopolysaccharides results in increased expression of NOS2 protein] (PMID 38103880)
- Rosmarinic Acid results in decreased cleavage of and results in decreased secretion of PROCR protein (PMID 23774263)
- Rosmarinic Acid promotes the reaction [Lipopolysaccharides results in increased expression of RACK1 protein] (PMID 38103880)
- Rosmarinic Acid inhibits the reaction [Cisplatin affects the localization of RELA protein] (PMID 21526214)
- Rosmarinic Acid inhibits the reaction [Lipopolysaccharides results in increased expression of TNF mRNA] (PMID 38103880)
- Rosmarinic Acid inhibits the reaction [Lipopolysaccharides results in increased expression of TNF protein] (PMID 38103880)

Effects on cell and tissue processes:
- Rosmarinic Acid inhibits the reaction [Cadmium results in decreased cell population proliferation], in Ear, Inner, Cell Line (PMID 23548128)
- Rosmarinic Acid inhibits the reaction [Particulate Matter results in increased cellular response to DNA damage stimulus], in Lung (PMID 12684091)
- Rosmarinic Acid inhibits the reaction [Vehicle Emissions results in increased cellular response to DNA damage stimulus], in Lung (PMID 12684091)
- Rosmarinic Acid affects fat cell differentiation, in Mesenchymal Stem Cells, Adipocytes (PMID 32535242)
- Rosmarinic Acid affects glucose metabolic process, in Brain (PMID 38103880)
- Rosmarinic Acid affects microglial cell activation, in Hippocampus (PMID 38103880)
- Rosmarinic Acid affects negative regulation of membrane protein ectodomain proteolysis, in Serum (PMID 23774263)
- Rosmarinic Acid inhibits the reaction [Particulate Matter results in increased neutrophil migration], in Lung (PMID 12684091)
- Rosmarinic Acid inhibits the reaction [Vehicle Emissions results in increased neutrophil migration], in Lung (PMID 12684091)
- Rosmarinic Acid results in increased positive regulation of cell death, in Jejunum (PMID 26804033)
- Rosmarinic Acid inhibits the reaction [Cadmium results in increased reactive oxygen species biosynthetic process], in Ear, Inner, Cell Line (PMID 23548128)
